Pathway figure: VAV1 signaling in lymphocytes
Paper: An unexpected tumor suppressor role for VAV1a. Xosé R. Bustelo, et al. Mol Cell Oncol. 2018;5(3):e1432257. PMC6149884, F1
Text mining of the figure suggests these Homo sapiens genes: PHC1, RHO, VAV1, NOTCH1

Caption: VAV1 signaling in lymphocytes. (A) General structure of VAV proteins and examples of VAV1 catalysis-dependent (green arrow) and independent pathways. CH, calponin homology; AC, acidic region; DH, DBL homology; PH, pleckstrin homology; C1, C1 type zinc finger; SH3; SRC family homology 3; SH2, SRC family homology 2; PLC γ, phospholipase C γ; NFAT, nuclear factor of activated T cells; CBL-B, Cas-Br-murine ecotropic retroviral transforming sequence 2; ICN1, intracellular domain of Notch1. (B) The new VAV1 tumor suppressor pathway involved in the downregulation of ICN1 signaling in immature T cells. ADAM, a disintegrin and metalloproteinase; RBPJk, recombination signal binding protein for immunoglobulin kappa J region. Further details are given in the main text.
